Pathway figure: Classic Hodgkin Lymphoma Refractory for ABVD Treatment Is Characterized by Pathologically Activated Signal Transduction Pathways as Revealed by Proteomic Profiling
Paper: Classic Hodgkin Lymphoma Refractory for ABVD Treatment Is Characterized by Pathologically Activated Signal Transduction Pathways as Revealed by Proteomic Profiling. Bent Honoré, et al. Cancers (Basel). 2022 Jan;14(1):247. PMC8750842, F3

Caption: Ingenuity pathway analysis in ABVD refractory and ABVD sensitive patients. Overlapping of the pathways found to be enriched by ingenuity pathway analysis based on 1197 proteins identified. The vast majority of pathways belong to signalling pathways. The proteins involved are listed in .
